# hsa-miR-199a-5p

Organism: Mus musculus
Source: miRTarBase
Content: experimentally tested microRNA to target interactions; genes are those of the organism named

Weak evidence from HITS-CLIP聽, PMID 24038734 (1):
Map1b
